Biotransformation rule bt0384: mono Carbonate -> Alcohol (EAWAG-BBD)

Aerobic Likelihood: Very likely
EAWAG-BBD Reaction(s):
Not found